# HSD17B3
Organism: Homo sapiens
Identifier: P37058
Protein name: 17-beta-hydroxysteroid dehydrogenase type 3

Regulation collected from pathway and interaction resources:
1. AR (Androgen receptor) regulates transcription of HSD17B3 [HTRIdb; PMID 20610535]

Intercellular roles and location: intracellular, transmembrane